Complex: AMPK complex, alpha1-beta1-gamma1 variant
Organism: Homo sapiens
Complex Portal accession: CPX-5633
Also called: reference AMPK complex; AMP-activated protein kinase complex
Assembly: Heterotrimer

Energy sensor serine/threonine kinase that plays a key role in regulating cellular energy metabolism. Energy stress manifests as a drop in the ratio of adenosine triphosphate (ATP) to AMP/ADP, which activates AMPK's kinase activity, allowing it to upregulate ATP-generating catabolic pathways and to reduce energy-consuming catabolic pathways and cellular programs: inhibits protein, carbohydrate and lipid biosynthesis, as well as cell growth and proliferation. AMPK acts via direct phosphorylation of metabolic enzymes, and by longer-term effects via phosphorylation of transcription regulators.

Properties: Heterotrimer consisting of a catalytic alpha-subunit (PRKAA1 or PRKAA2), a scaffolding beta-subunit (PRKAB1 or PRKAB2) and a regulatory gamma-subunit (PRKAG1, PRKAG2 or PRKAG3) subunits. The beta scaffolding subunit mediates AMPK assembly by bridging alpha and gamma subunits. Alterations in AMP/ATP ratio are sensed by the gamma subunit through four cystathionine beta-synthase (CBS) motifs forming three AMP binding sites, two of which are exchangeable with ATP. The alpha catalytic subunit contains an N-terminal Ser/Thr kinase domain (KD), a putative autoinhibitory domain (AID) and a C-terminal region required for beta subunit binding. AMPK is activated (approximately 1000-fold) via phosphorylation of a conserved threonine in the activation loop of the KD by upstream protein kinases. Binding of AMP to the non-catalytic gamma subunit results in allosteric activation, inducing phosphorylation on Thr-183 of the alpha subunit.

Gene Ontology: AMP-activated protein kinase activity (GO:0004679); cellular response to nutrient levels (GO:0031669); ATP binding (GO:0005524); nucleotide-activated protein kinase complex (GO:0031588); AMP binding (GO:0016208); [hydroxymethylglutaryl-CoA reductase (NADPH)] kinase activity (GO:0047322)

Components:
1. PRKAG1 (5'-AMP-activated protein kinase subunit gamma-1, UniProt P54619), 1 copy
2. PRKAA1 (5'-AMP-activated protein kinase catalytic subunit alpha-1, UniProt Q13131), 1 copy
3. PRKAB1 (5'-AMP-activated protein kinase subunit beta-1, UniProt Q9Y478), 1 copy

EC: 2.7.11.1, 2.7.11.27, 2.7.11.31, 2.7.11.26
Rhea reactions: RHEA:17989, RHEA:46608, RHEA:20333, RHEA:23172, RHEA:12801, RHEA:53904
Reactome: R-HSA-380961, R-HSA-6805467
PDB structures: 6c9g, 6c9f, 6c9j
ChEMBL targets: CHEMBL2111345
hu.MAP: huMAP3_01652.1
Evidence: physical interaction evidence used in manual assertion (ECO:0000353); wwpdb:6c9h
References: PMID 30423971